One subsystem of Kim2021 - Development of a Genome-Scale Metabolic Model and Phenome Analysis of the Probiotic Escherichia coli Strain Nissle 1917 (BioModels BIOMD0000001062), a genome-scale metabolic model of Escherichia coli: 12 reactions and 15 genes.
The model assigns no subsystems; reactions are grouped by the KEGG pathway of their KEGG reaction, so a group may be only a fragment of its pathway.

reaction | equation | compartment | EC | gene rule | PMID
Isochorismate synthase | Chorismate <=> Isochorismate | cytosol | 5.4.4.2 | menF | -
2-succinyl-5-enolpyruvyl-6-hydroxy-3-cyclohexene-1-carboxylate synthase | 2-Oxoglutarate + H+ + Isochorismate => 2-succinyl-5-enolpyruvyl-6-hydroxy-3-cyclohexene-1-carboxylate + CO2 | cytosol | 2.2.1.9 | menD | -
2-succinyl-6-hydroxy-2,4-cyclohexadiene 1-carboxylate synthase | 2-succinyl-5-enolpyruvyl-6-hydroxy-3-cyclohexene-1-carboxylate => 2-Succinyl-6-hydroxy-2,4-cyclohexadiene-1-carboxylate + Pyruvate | cytosol | 4.2.99.20 | menH | -
O-succinylbenzoate-CoA synthase | 2-Succinyl-6-hydroxy-2,4-cyclohexadiene-1-carboxylate => O-Succinylbenzoate + H2O | cytosol | 4.2.1.113 | menC | -
O-succinylbenzoate-CoA ligase | ATP + CoA + O-Succinylbenzoate => O-Succinylbenzoyl-CoA + AMP + Diphosphate | cytosol | 6.2.1.26 | menE | -
Isochorismate synthase | Chorismate => Isochorismate | cytosol | 5.4.4.2 | entC | -
2-octaprenyl-6-hydroxyphenol methylase | 2-Octaprenyl-6-hydroxyphenol + S-Adenosyl-L-methionine => 2-Octaprenyl-6-methoxyphenol + S-Adenosyl-L-homocysteine + H+ | cytosol | 2.1.1.222 | ubiG | -
Chorismate pyruvate lyase | Chorismate => 4-Hydroxybenzoate + Pyruvate | cytosol | 4.1.3.40 | ubiC or pabC | -
Hydroxybenzoate octaprenyltransferase | 4-Hydroxybenzoate + All-trans-Octaprenyl diphosphate => 3-Octaprenyl-4-hydroxybenzoate + Diphosphate | cytosol | 2.5.1.39 | ubiA | -
Octaprenyl-hydroxybenzoate decarboxylase | 3-Octaprenyl-4-hydroxybenzoate + H+ => 2-Octaprenylphenol + CO2 | cytosol | 4.1.1.98 | ubiD | -
Tyrosine transaminase | 2-Oxoglutarate + L-Tyrosine <=> 3-(4-Hydroxyphenyl)pyruvate + L-Glutamate | cytosol | 2.6.1.57, 2.6.1.5, 2.6.1.9, 2.6.1.1 | tyrB or aspC or ilvE | -
URFGTT | 2-Octaprenyl-6-methoxy-1,4-benzoquinone + S-Adenosyl-L-methionine => 2-Octaprenyl-3-methyl-6-methoxy-1,4-benzoquinone + S-Adenosyl-L-homocysteine + H+ | cytosol | 2.1.1.163, 2.1.1.201 | ubiE | -

Subsystem: Ubiquinone and other terpenoid-quinone biosynthesis